TNFRSF21: pathway-derived functional interactions
Reactome functional interaction network. Organism: Homo sapiens.

TNFRSF21 is acted on by [expression control] RAD21.